# 20-Oxo-5-O-beta-mycaminosyltylactone
KEGG compound C20760
Also called: 23-Deoxy-5-O-beta-mycaminosyltylonolide

## Properties
Formula: C31H51NO9
Exact mass: 581.3564
Mol weight: 581.74

## Reactions
5-O-beta-D-Mycaminosyltylactone + 2 NADPH + 2 Oxygen + 2 H+ <=> 20-Oxo-5-O-beta-mycaminosyltylactone + 2 NADP+ + 3 H2O (R06449)
20-Oxo-5-O-beta-mycaminosyltylactone + 2 Reduced ferredoxin + 2 H+ + Oxygen <=> 5-O-beta-D-Mycaminosyltylonolide + 2 Oxidized ferredoxin + H2O (R10656, EC 1.14.15.34)

## Pathways
Biosynthesis of 12-, 14- and 16-membered macrolides (map00522)
Metabolic pathways (map01100)
Biosynthesis of secondary metabolites (map01110)

## Modules
Tylosin biosynthesis, methylmalonyl-CoA + malonyl-CoA => tylactone => tylosin (M00773)

## Classification
Lipids > PK  Polyketides > PK04 Macrolides and lactone polyketides

## Cross-references
PubChem: 254741228
ChEBI: 134191
PDB-CCD: CGM[PDBj]
